Phospholipid metabolism in Streptococcus pyogenes serotype M12 (strain MGAS2096)

Class: Lipid metabolism

Member: Phosphate acyltransferase, gene plsX (MGAS2096_Spy0021), UniProt Q1JE85, EC 2.3.1.274
  a fatty acyl-[ACP] + phosphate = an acyl phosphate + holo-[ACP] [RHEA:42292]
  Location: Cytoplasm
  Evidence for the pathway: by sequence model
Member: Glycerol-3-phosphate acyltransferase, gene plsY (MGAS2096_Spy0782), UniProt Q1JC74, EC 2.3.1.275
  an acyl phosphate + sn-glycerol 3-phosphate = a 1-acyl-sn-glycero-3-phosphate + phosphate [RHEA:34075]
  Location: Cell membrane; Multi-pass membrane protein
  Function: Catalyzes the transfer of an acyl group from acyl-phosphate (acyl-PO(4)) to glycerol-3-phosphate (G3P) to form lysophosphatidic acid (LPA). This enzyme utilizes acyl-phosphate as fatty acyl donor, but not acyl-CoA or acyl-ACP.
  Evidence for the pathway: by sequence model
